Relations of Homo sapiens GLB1 in Comparative Toxicogenomics Database, through Pathway Commons
This database curates links between chemicals and genes. Its gene-to-gene pairs are inferred by rule, often only because both genes are linked to the same chemical, so the cited papers may not show a direct effect.

GLB1 has its expression controlled by ATG5 [PMID 30025493]; IL1B; NOTCH1 [PMID 33159583]; SIRT3 [PMID 23494737].
GLB1 is affected by 17beta-estradiol [PMID 17075048]; 2,2',4,4'-Tetrabromodiphenyl ether [PMID 31675489]; 2,4,6-tribromophenol [PMID 31675489]; 2-(2-amino-3-methoxyphenyl)chromen-4-one [PMID 38000455]; 4,4'-sulfonyldiphenol [PMID 31945527]; Arsenic Trioxide [PMID 31734849]; Bisphenol B [PMID 34186270]; Glucose [PMID 17075048, 22561310, 23494737, 29673160, 35264022, 38000455]; LY294002 [PMID 35264022]; N(alpha)-methyl-L-tryptophan [PMID 31054353]; N-acetyl-L-cysteine [PMID 20884875, 31551408]; N-methyl-4-phenylpyridinium [PMID 12710931]; SB 203580 [PMID 31734849]; Yessotoxin [PMID 30679557]; all-trans-retinoic acid [PMID 23724009]; anthra[1,9-cd]pyrazol-6(2H)-one [PMID 31734849]; baicalein [PMID 34624459]; bendamustine [PMID 33491125]; benzo[a]pyrene [PMID 35182551]; bis(2-chloroethyl) sulfide [PMID 33491125]; bisphenol A [PMID 29275510, 31675489, 34186270, 37567409]; butan-1-ol [PMID 29432896]; butanal [PMID 26079696]; cannabidiol [PMID 36519830]; chloroquine [PMID 30025493].
GLB1 is affected by cisplatin [PMID 33491125]; copper(II) sulfate [PMID 19549813]; cyclosporin A [PMID 25562108]; doxorubicin [PMID 29803840]; flavokawain B [PMID 30025493]; fluorometholone [PMID 35264022]; fulvestrant [PMID 17075048]; hydrogen peroxide [PMID 20044591, 30139380, 33491125]; ivermectin [PMID 32959892]; lithium chloride [PMID 34624459]; melatonin [PMID 38000455]; melphalan [PMID 33491125]; methotrexate [PMID 21678067]; microcystin-LR [PMID 33474710]; mitomycin C [PMID 34624459]; myo-inositol hexakisphosphate [PMID 38000455]; nickel atom [PMID 23195993]; nitric oxide [PMID 17075048]; perifosine [PMID 34624459]; phenobarbital [PMID 19159669]; picoxystrobin [PMID 33512557]; pinostrobin [PMID 37164308]; pravastatin [PMID 20884875]; pyrimidifen [PMID 33512557]; ritonavir [PMID 20884875].
GLB1 is affected by rotenone [PMID 33512557, 37394047]; silicon dioxide [PMID 25895662]; simvastatin [PMID 26773838]; sodium arsenite [PMID 36089002]; torkinib [PMID 30679557]; valproic acid [PMID 21427059, 23179753, 27188386]; wogonin [PMID 32671444].